# NR4A2 (nuclear receptor subfamily 4 group A member 2)

Organism: Homo sapiens
Source: CollecTRI
Content: signed transcription factor to target gene interactions collected from curated and text-mined resources

Activated targets (16):
- BGLAP (bone gamma-carboxyglutamate protein): ExTRI, NTNU curated, TFactS; PMID 16741951, 16765661
- CDKN1C (cyclin dependent kinase inhibitor 1C): GEREDB; PMID 14671317
- CDKN2C (cyclin dependent kinase inhibitor 2C): ExTRI, NTNU curated; PMID 21076412
- CXCL8 (C-X-C motif chemokine ligand 8): ExTRI, GEREDB, NTNU curated, TRRUST; PMID 19732956
- CYP11B2 (cytochrome P450 family 11 subfamily B member 2): ExTRI, GEREDB, TFactS; PMID 14645496, 15666793, 20097716, 24333837
- FABP5 (fatty acid binding protein 5): ExTRI, NTNU curated; PMID 19861119
- FOXP3 (forkhead box P3): ExTRI, NTNU curated; PMID 21468021
- GCH1 (GTP cyclohydrolase 1): ExTRI, GEREDB; PMID 16782508, 17394463
- KCNIP4 (potassium voltage-gated channel interacting protein 4): GOA; PMID 24115276
- MMP13 (matrix metallopeptidase 13): ExTRI, NTNU curated; PMID 22275273
- POMC (proopiomelanocortin): ExTRI, NTNU curated; PMID 15063754, 19923853, 8994186
- SLC18A2 (solute carrier family 18 member A2): GEREDB; PMID 12915123, 14622207
- SNCA (synuclein alpha): GEREDB, GOA; PMID 18463503, 24115276
- SPP1 (secreted phosphoprotein 1): ExTRI, TFactS; PMID 14988426, 17543277
- TH (tyrosine hydroxylase): ExTRI, GEREDB, NTNU curated, TFactS; PMID 10457011, 10800925, 10924322, 11299318, 12694388, 14559918, 16252282, 16723737, 17038671, 17184956, 17681692, 17890097 and 7 more
- TNFSF10 (TNF superfamily member 10): GEREDB; PMID 19074857

Repressed targets (9):
- BAX (BCL2 associated X, apoptosis regulator): ExTRI, GEREDB; PMID 19671681
- THBS1 (thrombospondin 1): ExTRI, NTNU curated; PMID 23933487
- CYP19A1 (cytochrome P450 family 19 subfamily A member 1): ExTRI, GEREDB; PMID 15486232
- MMP9 (matrix metallopeptidase 9): GEREDB; PMID 17283078
- IL6 (interleukin 6): GEREDB; PMID 16873729
- MMP3 (matrix metallopeptidase 3): GEREDB; PMID 17283078
- CCL3 (C-C motif chemokine ligand 3): GEREDB; PMID 16873729
- MMP1 (matrix metallopeptidase 1): ExTRI, GEREDB, NTNU curated, TRRUST; PMID 17283078
- CCL2 (C-C motif chemokine ligand 2): GEREDB; PMID 16873729

Targets with no sign in the literature, counted as activated by default (36):
- APOM (apolipoprotein M): TRRUST; PMID 17977826
- AXIN2 (axin 2): ExTRI; PMID 21362399
- BDNF (brain derived neurotrophic factor): ExTRI, GEREDB; PMID 17506860, 22294685, 23973300
- BTAF1 (B-TFIID TATA-box binding protein associated factor 1): ExTRI; PMID 8943321
- CD44 (CD44 molecule (IN blood group)): ExTRI; PMID 11884409, 20533997
- COL1A1 (collagen type I alpha 1 chain): ExTRI, GEREDB; PMID 16741951
- CRH (corticotropin releasing hormone): ExTRI, TRRUST; PMID 11315917, 12114266, 15063754
- CRHR1 (corticotropin releasing hormone receptor 1): ExTRI; PMID 20233629, 23416839
- CYP21A2 (cytochrome P450 family 21 subfamily A member 2): GEREDB; PMID 7623827
- DBH (dopamine beta-hydroxylase): ExTRI; PMID 12694388
- DDC (dopa decarboxylase): GEREDB; PMID 12915123
- DLK1 (delta like non-canonical Notch ligand 1): ExTRI; PMID 19515692
- DUSP1 (dual specificity phosphatase 1): ExTRI; PMID 20829434
- EEF1A2 (eukaryotic translation elongation factor 1 alpha 2): ExTRI; PMID 12453046
- HSD3B1 (hydroxy-delta-5-steroid dehydrogenase, 3 beta- and steroid delta-isomerase 1): ExTRI; PMID 25092869
- IFNG (interferon gamma): ExTRI; PMID 18550828, 19721341
- IL17A (interleukin 17A): ExTRI; PMID 18550828, 19721341
- MAPK7 (mitogen-activated protein kinase 7): ExTRI; PMID 17020917
- NGF (nerve growth factor): ExTRI; PMID 18784308
- NR4A2 (nuclear receptor subfamily 4 group A member 2): ExTRI; PMID 11884470, 19923853, 22294685, 23358114, 8882640
- NRP1 (neuropilin 1): ExTRI; PMID 16638018
- PER1 (period circadian regulator 1): ExTRI; PMID 17327493
- PITX3 (paired like homeodomain 3): ExTRI; PMID 22363463
- PRKACA (protein kinase cAMP-activated catalytic subunit alpha): ExTRI; PMID 19738044
- PTH (parathyroid hormone): ExTRI; PMID 14988426, 17224121
- PTPRU (protein tyrosine phosphatase receptor type U): ExTRI; PMID 19515692
- RET (ret proto-oncogene): ExTRI, GEREDB; PMID 20533997
- SIRT1 (sirtuin 1): ExTRI; PMID 23977047
- SLC22A5 (solute carrier family 22 member 5): ExTRI; PMID 22212555
- SLC6A3 (solute carrier family 6 member 3): ExTRI, GEREDB, TFactS, TRRUST; PMID 11238740, 18784308, 19494806, 20533997, 23240065
- SRGN (serglycin): ExTRI; PMID 16765661
- THOP1 (thimet oligopeptidase 1): ExTRI; PMID 22296971
- TIMP2 (TIMP metallopeptidase inhibitor 2): ExTRI; PMID 22275273
- TUBB3 (tubulin beta 3 class III): ExTRI; PMID 17038671
- TYRP1 (tyrosinase related protein 1): ExTRI; PMID 23416839
- VIP (vasoactive intestinal peptide): ExTRI; PMID 16999955, 22748824
